thioflavin T
Homo sapiens, Comparative Toxicogenomics Database, MeSH C009462

Thioflavin T binds to protein:
- ACHE (PMID 18423506)

Interactions in context:
- [Dichlorvos results in increased phosphorylation of ACHE protein] inhibits the reaction [thioflavin T binds to ACHE protein] (PMID 18423506)
- [O,O-diethyl O-3,5,6-trichloro-2-pyridyl phosphate results in increased phosphorylation of ACHE protein] inhibits the reaction [thioflavin T binds to ACHE protein] (PMID 18423506)
- [thioflavin T binds to ACHE protein] inhibits the reaction [ACHE protein results in increased hydrolysis of Acetylthiocholine] (PMID 20493829)
- thioflavin T binds to and results in decreased activity of ACHE protein (PMID 27297626)
- thioflavin T inhibits the reaction [hopeahainol A binds to ACHE protein] (PMID 27297626)
